Caption: Metabolic pathway changes in colonic contents of DSS-induced colitis mice. The red shadings represent the significantly changed level of metabolite in DSS mice relative to control mice. *p < 0.05, **p < 0.01 and ***p < 0.001 vs. control group
Paper: The gut microbiome and metabolomic alterations underlying colitis-induced encephalopathy in mice: mechanistic insight. Aimin Cai, et al. Behav Brain Funct. 2025;21(NA). PMC12160427, F6
Pathway figure: Metabolic pathway changes in colonic contents of DSS-induced colitis mice
